Organism: Homo sapiens
Source: PhosphoSitePlus regulatory sites

Modified sites with a known effect (7):
- S77 phosphorylation: RPLGPTPsQSRFQVD | function: activity, inhibited | note: Co-transporter activity of NKCC1 is reduced. | PMID 24702155
- T203 phosphorylation: HQHYYYDtHTNTYYL | domain AA_permease_N | function: activity, induced; intracellular localization; enzymatic activity, induced | PMID 16669787; 22032326; 36766805
- T207 phosphorylation: YYDTHTNtYYLRTFG | domain AA_permease_N | function: activity, induced; intracellular localization; enzymatic activity, induced | PMID 16669787; 20442269; 22032326; 36766805
- T212 phosphorylation: TNTYYLRtFGHNTMD | domain AA_permease_N | function: activity, induced; intracellular localization; enzymatic activity, induced | PMID 12145304; 12145305; 16669787; 22032326; 36766805
- T217 phosphorylation: LRTFGHNtMDAVPRI | domain AA_permease_N | function: activity, induced; intracellular localization | PMID 12145304; 12145305; 36766805
- T230 phosphorylation: RIDHYRHtAAQLGEK | domain AA_permease_N | function: activity, induced; intracellular localization | PMID 12145304; 36766805
- T1023 phosphorylation: QKKQGKNtIDVWWLF | function: activity, induced | note: Induces cell volume recovery during hypertonic stress | PMID 36318922

Protein: SLC12A2 (solute carrier family 12 member 2)
Protein type: Membrane protein, integral; Membrane protein, multi-pass; Transporter; Transporter, SLC family
UniProt: P55011
